ferric sulfate
Bos taurus, Comparative Toxicogenomics Database, MeSH C024823

Interactions in context:
- ferric sulfate inhibits the reaction [1,10-phenanthroline inhibits the reaction [RPE65 protein affects the metabolism of Vitamin A]] (PMID 16319067)
